C2b-C2b:*-*:C2c+C4a-C2c+C4a; C2c-C2c:*-*:C1a+C1b+C2b-C1a+C1b+C2b
KEGG reaction class RC01877 (atom-type changes at the reaction centre, the different atoms and the matched atoms)

Substrate-product pairs
  Geranial / cis-Citral

Reactions
  cis-Citral <=> Geranial (R08099)

Pathways
  Pinene, camphor and geraniol degradation (rn00907)
  Microbial metabolism in diverse environments (rn01120)
